MetaCyc pathway: L-isoleucine biosynthesis V

3 reactions in ModelSEED biochemistry, ordered through shared intermediates.

1. rxn01575 | L-Isoleucine:2-oxoglutarate aminotransferase | 2-Oxoglutarate + L-Isoleucine <=> L-Glutamate + 3MOP | EC 2.6.1.42
2. rxn41988 | unnamed reaction | CoA + 3MOP + 2 Oxidized-ferredoxins <=> CO2 + H+ + 2-Methylbutyryl-CoA + 2 Reduced-ferredoxins
3. rxn48520 | unnamed reaction | ATP + CoA + 2-Methylbutyrate <=> PPi + AMP + 2-Methylbutyryl-CoA | dG'0 -2.8 +/- 0.4 kcal/mol (eQuilibrator)

Classes: L-isoleucine Biosynthesis; Proteinogenic Amino Acid Biosynthesis; Amino Acid Biosynthesis